Organism: Homo sapiens

Regulation collected from pathway and interaction resources:
1. NR6A1 (Nuclear receptor subfamily 6 group A member 1) induces transcription of [this gene product] [ExTRI, GOA; PMID 15236322, 9099702, 9669523]

Intercellular roles and location: intracellular

Target: PRM2
Identifier: P04554
Protein name: Protamine-2